# Cytochrome b (gene CYTB, UniProt Q45LM9, BMDBP01540)

Organism: Bos taurus
Type: enzyme
General function: Energy production and conversion
Specific function: Component of the ubiquinol-cytochrome c reductase complex (complex III or cytochrome b-c1 complex) that is part of the mitochondrial respiratory chain. The b-c1 complex mediates electron transfer from ubiquinol to cytochrome c. Contributes to the generation of a proton gradient across the mitochondrial membrane that is then used for ATP synthesis.

## Associated metabolites
Heme